The Putative Beta Barrel Porin-8 (BBP8) Family (TC 9.B.190)
===========================================================

Transporter Classification Database family. Class 9: Incompletely Characterized Transport Systems; subclass 9.B: Putative transport proteins.

The BBP8 family consist of probable porin proteins with an N-terminal leader α-TMS followed by 20 - 28 putative transmembrane β-strands. They were obtained as distant homologues of the putative porins in families 5.B.8 and 1.B.80, but homology was not estabilshed.